MNXR203927: reaction in the MetaNetX namespace

Reaction: (2S)-2-isopropyl-3-oxosuccinate [side 1] + H(+) [side 2] + ADP [side 2] + phosphate [side 2] = (2S)-2-isopropyl-3-oxosuccinate [side 2] + ATP [side 2] + H2O [side 2]
Mass and charge balanced. Transport between compartments.
Compounds:
- (2S)-2-isopropyl-3-oxosuccinate (MNXM1602; chebi:17214), C7H8O5, charge -2, SMILES CC(C)[C@H](C(=O)[O-])C(=O)C(=O)[O-]
- H(+) (MNXM1; mnx:PROTON), H, charge 1, SMILES [H+]
- ADP (MNXM40333; chebi:456216), C10H12N5O10P2, charge -3, SMILES NC1=NC=NC2=C1N=CN2[C@@H]1O[C@H](COP(=O)([O-])OP(=O)([O-])[O-])[C@@H](O)[C@H]1O
- phosphate (MNXM9; chebi:43474), HO4P, charge -2, SMILES [H]OP(=O)([O-])[O-]
- ATP (MNXM3; chebi:30616), C10H12N5O13P3, charge -4, SMILES NC1=NC=NC2=C1N=CN2[C@@H]1O[C@H](COP(=O)([O-])OP(=O)([O-])OP(=O)([O-])[O-])[C@@H](O)[C@H]1O
- H2O (WATER; mnx:WATER), H2O, charge 0, SMILES [H]O[H]

The same reaction in each source database:
- VMH 3DHCHOLabc: Water [cytosol] + ATP [cytosol] + 3-Dehydrocholate [cytosol] => h [cytosol] + ADP [cytosol] + hydrogenphosphate [cytosol] + 3-Dehydrocholate [extracellular]
